Metoxuron
KEGG compound C11011
Also called: Dosanex

Properties:
  Formula: C10H13ClN2O2
  Exact mass: 228.0666
  Mol weight: 228.6754

Classification:
  Pesticides > Pesticides > Herbicides > Phenylurea herbicides

Cross-references:
  CAS: 19937-59-8
  PubChem: 13194
  ChEBI: 6907
  NIKKAJI: J2.754E
